Thiamin biosynthesis

Functional roles, each with the reactions it catalyses.

Glycine oxidase ThiO (EC 1.4.3.19)
  H2O + O2 + Glycine => NH3 + H2O2 + Glyoxalate (rxn00269)
  Glycine => 2 H+ + Iminoglycine (rxn07295)
Hydroxymethylpyrimidine phosphate kinase ThiD (EC 2.7.4.7)
  ATP + Toxopyrimidine <=> ADP + H+ + 4-Amino-5-phosphomethyl-2-methylpyrimidine (rxn02484)
  ADP + 4-Amino-2-methyl-5-diphosphomethylpyrimidine => ATP + 4-Amino-5-phosphomethyl-2-methylpyrimidine (rxn03108)
Sulfur carrier protein ThiS
  ATP + L-Tyrosine + L-Cysteine + 1-deoxy-D-xylulose5-phosphate => H2O + CO2 + PPi + AMP + L-Alanine + H+ + 4-Methyl-5--2-phosphoethyl-thiazole + 4-Hydroxy-benzylalcohol (rxn09310)
Sulfur carrier protein adenylyltransferase ThiF
  ATP + L-Tyrosine + L-Cysteine + 1-deoxy-D-xylulose5-phosphate => H2O + CO2 + PPi + AMP + L-Alanine + H+ + 4-Methyl-5--2-phosphoethyl-thiazole + 4-Hydroxy-benzylalcohol (rxn09310)
Thiazole biosynthesis protein ThiG
  ATP + L-Tyrosine + L-Cysteine + 1-deoxy-D-xylulose5-phosphate => H2O + CO2 + PPi + AMP + L-Alanine + H+ + 4-Methyl-5--2-phosphoethyl-thiazole + 4-Hydroxy-benzylalcohol (rxn09310)
Thiazole biosynthesis protein ThiH
  ATP + L-Tyrosine + L-Cysteine + 1-deoxy-D-xylulose5-phosphate => H2O + CO2 + PPi + AMP + L-Alanine + H+ + 4-Methyl-5--2-phosphoethyl-thiazole + 4-Hydroxy-benzylalcohol (rxn09310)
Thiamin-phosphate pyrophosphorylase (EC 2.5.1.3)
  H+ + 4-Methyl-5--2-phosphoethyl-thiazole + 4-Amino-2-methyl-5-diphosphomethylpyrimidine <=> PPi + Thiamine phosphate (rxn02305)
Thiamin-phosphate synthase ThiN (EC 2.5.1.3)
  H+ + 4-Methyl-5--2-phosphoethyl-thiazole + 4-Amino-2-methyl-5-diphosphomethylpyrimidine <=> PPi + Thiamine phosphate (rxn02305)
Thiamine-monophosphate kinase (EC 2.7.4.16)
  ATP + H+ + Thiamine phosphate => ADP + TPP (rxn00438)
Thiamin pyrophosphokinase (EC 2.7.6.2)
  ATP + Thiamin <=> AMP + TPP (rxn00440)
Hydroxymethylpyrimidine phosphate synthase ThiC
  H2O + AIR <=> 0.5 O2 + Phosphate + H+ + Glycolaldehyde + Toxopyrimidine (rxn09997)
Thiaminase II (EC 3.5.99.2) involved in salvage of thiamin pyrimidine moiety
  H2O + Thiamin <=> H+ + Toxopyrimidine + 4-Methyl-5--2-hydroxyethyl-thiazole (rxn01537)
Hydroxyethylthiazole kinase (EC 2.7.1.50)
  ATP + 4-Methyl-5--2-hydroxyethyl-thiazole <=> ADP + H+ + 4-Methyl-5--2-phosphoethyl-thiazole (rxn03075)
Thiamine kinase (EC 2.7.1.89)
  ADP + H+ + Thiamine phosphate => ATP + Thiamin (rxn01538)
Additional substrate-binding component of thiamin-regulated ECF transporter for HydroxyMethylPyrimidine
  H2O [inside] + ATP [inside] + Thiamin [outside] => ADP [inside] + Phosphate [inside] + H+ [inside] + Thiamin [inside] (rxn05177)
Thiamin ABC transporter, ATPase component
  H2O [inside] + ATP [inside] + Thiamin [outside] => ADP [inside] + Phosphate [inside] + H+ [inside] + Thiamin [inside] (rxn05177)
Thiamin ABC transporter, substrate-binding component
  H2O [inside] + ATP [inside] + Thiamin [outside] => ADP [inside] + Phosphate [inside] + H+ [inside] + Thiamin [inside] (rxn05177)
Thiamin ABC transporter, transmembrane component
  H2O [inside] + ATP [inside] + Thiamin [outside] => ADP [inside] + Phosphate [inside] + H+ [inside] + Thiamin [inside] (rxn05177)
Transmembrane component YkoC of energizing module of thiamin-regulated ECF transporter for HydroxyMethylPyrimidine
  H2O [inside] + ATP [inside] + Thiamin [outside] => ADP [inside] + Phosphate [inside] + H+ [inside] + Thiamin [inside] (rxn05177)

Class: Cofactors, Vitamins, Prosthetic Groups, Pigments > Thiamine and thiamine pyrophosphate